Pathway figure: The EPOCH trial recommended care pathway
Paper: Improving care at scale: process evaluation of a multi-component quality improvement intervention to reduce mortality after emergency abdominal surgery (EPOCH trial). T. J. Stephens, et al. Implement Sci. 2018;13:142. PMC6233578, F1

Caption: The EPOCH trial recommended care pathway. Legend: SIRS, systemic inflammatory response syndrome; Sepsis Six, a protocolised treatment for sepsis; CT, computer-aided tomography; WHO, World Health Organization; ABG, arterial blood gas; NMB, Neuro-muscular blockade; CCOT, critical care outreach team; NEWS, National Early Warning Score; VTE, venous thrombo-embolism
